Vitamin D: Possible Therapeutic Roles in Hepatocellular Carcinoma
Vitamin D: Possible Therapeutic Roles in Hepatocellular Carcinoma. Isaacson B. Adelani, et al. Front Oncol. 2021;11:642653. PMC8185231, F1

l,25 (OH)2D3signaling pathway involved in the regulation of HCC through apoptosis, invasion, proliferation, differentiation, tumorigenesis, oxidative stress, and inflammation.

Text mining of the figure suggests these Homo sapiens genes: STAT3, MTDH, AFP, HDAC2, TXNIP, MIR375
Text mining of the figure suggests these Mus musculus genes: Stat3, Mtdh, Afp, Hdac2, Txnip, Mir375, Myc
